Organism: Homo sapiens
Source: CORUM
Cell line: HEK293-T cells
Purification: affinity chromatography technology; mass spectrometry studies of complexes
Reference: PMID 24563533

Subunits (2):
- DYNLL1 (dynein light chain LC8-type 1): Dynein light chain 1, cytoplasmic
- DYNLL2 (dynein light chain LC8-type 2): Dynein light chain 2, cytoplasmic

Complex: Dynein light chain complex (DYNLL1, DYNLL2)
The Dynein light chain complex is a distinct submodule of the IFT/lebercilin protein complex. (PMID: 24563533)
Functions: cilium assembly
